# [tyrosine 3-monooxygenase] kinase
EC 2.7.11.6
Class: Transferases > Transferring phosphorus-containing groups > Protein-serine/threonine kinases
Systematic name: ATP:[tyrosine-3-monooxygenase] phosphotransferase
Also called: pheochromocytoma tyrosine hydroxylase-associated kinase; STK4; tyrosine 3-monooxygenase kinase (phosphorylating)

[Reaction]
ATP + [tyrosine-3-monooxygenase] = ADP + phospho-[tyrosine-3-monooxygenase]

[Reactions in KEGG]
ATP + [Tyrosine-3-monoxygenase] <=> ADP + Phospho-[tyrosine-3-monoxygenase] (R04275)

[Substrates]
ATP; [tyrosine-3-monooxygenase]

[Products]
ADP; phospho-[tyrosine-3-monooxygenase]

[Comment]
The enzyme has no activating compound but is specific for its substrate, with which it co-purifies. Requires Mg2+. Activates EC 1.14.16.2, tyrosine 3-monooxygenase, by phosphorylation.

[History]
EC 2.7.11.6 created 1989 as EC 2.7.1.124, transferred 2005 to EC 2.7.11.6

[References]
Pigeon D et al. [Copurification of tyrosine hydroxylase from rat pheochromocytoma by protein kinase] C R Acad Sci III 302:435-8 (1986) PMID:2872947
Pigeon D et al. Rat pheochromocytoma tyrosine hydroxylase is phosphorylated on serine 40 by an associated protein kinase. J Biol Chem 262:6155-8 (1987) PMID:2883182
